Differential cellular components within the bone marrow microenvironment involved in immune evasion of MM
Different evasion strategies in multiple myeloma. Chaofan Wang, et al. Front Immunol. 2024;15(NA). PMC10920326, F2

Differential cellular components within the bone marrow microenvironment involved in immune evasion of MM. Dendritic cells (DCs), myeloid-derived suppressor cells (MDSCs), and tumor-associated macrophages (TAMs) are crucial cellular components within the bone marrow microenvironment involved in the immune evasion of multiple myeloma, which plays pivotal roles in the progression of multiple myeloma. Briefly, the reduction in normal DC numbers is accompanied by a decline in antigen presentation ability; however, the accumulation of precursor DC cells drives the progression of multiple myeloma. MDSCs exert immunosuppressive effects and promote tumor growth through both direct and indirect pathways. TAMs exhibit diminished immune cytotoxicity and antigen presentation ability while promoting tumor survival and expansion through cytokine release such as IL-6 and IL-10. Moreover, they can induce vascular mimicry formation and release VEGF, thereby facilitating tumor angiogenesis. This figure was. Created with Biorender.com

Automatic matches of the figure's words to Homo sapiens gene names (unchecked): CD40, S100A9, CD38, FGF2, CD14
